Phenoxybenzamine
Homo sapiens, Comparative Toxicogenomics Database, MeSH D010643

Phenoxybenzamine results in decreased activity of protein:
- SLC22A1, SLC22A2, SLC22A3 (PMID 12110607)
- ABCB4 (PMID 28437613)

Phenoxybenzamine results in decreased expression of mRNA:
- EREG, IL24, MET (PMID 32816093)

Phenoxybenzamine results in increased expression of mRNA:
- ATF3, MT1M (PMID 32661532)

Phenoxybenzamine results in increased activity of protein:
- HSF1 (PMID 34170685)
- NR1I2 (PMID 31312845)

Interactions in context:
- [Phenoxybenzamine results in increased activity of NR1I2 protein] which results in increased expression of CYP3A4 mRNA (PMID 31312845)
- Phenoxybenzamine inhibits the reaction [GSTP1 protein results in increased metabolism of 1-chloro-2,4-dinitrobenzene-glutathione conjugate] (PMID 23769903)
- Phenoxybenzamine promotes the reaction [NCOA1 protein binds to NR1I3 protein] (PMID 31312845)
- Phenoxybenzamine promotes the reaction [NCOA3 protein binds to NR1I3 protein] (PMID 31312845)
- Phenoxybenzamine binds to and results in increased activity of NR1I3 protein alternative form (PMID 31312845)
- Phenoxybenzamine inhibits the reaction [ethyl (5-(diethylglycyl)-10,11-dihydro-5H-dibenzo(b,f)azepin-3-yl)carbamate results in decreased activity of NR1I3 protein] (PMID 31312845)
- Phenoxybenzamine inhibits the reaction [SLC22A1 protein results in increased uptake of 1-Methyl-4-phenylpyridinium] (PMID 12110607)
- Phenoxybenzamine inhibits the reaction [SLC22A2 protein affects the transport of Metformin] (PMID 18728938)
- Phenoxybenzamine inhibits the reaction [SLC22A2 protein results in increased uptake of 1-Methyl-4-phenylpyridinium] (PMID 12110607)
- Phenoxybenzamine inhibits the reaction [SLC22A2 protein results in increased uptake of 4-(4-dimethylaminostyryl)-1-methylpyridinium] (PMID 21599003)
- Phenoxybenzamine inhibits the reaction [SLC22A3 protein results in increased uptake of 1-Methyl-4-phenylpyridinium] (PMID 12110607)

Effects on cell and tissue processes:
- [Clonidine co-treated with Phenoxybenzamine] results in decreased regulation of blood pressure, in Blood Vessels (PMID 6822028)
- Phenoxybenzamine inhibits the reaction [Dopamine results in increased vasoconstriction], in Radial Artery (PMID 14688690)
- Phenoxybenzamine inhibits the reaction [Epinephrine results in increased vasoconstriction], in Radial Artery (PMID 14688690)
- Phenoxybenzamine inhibits the reaction [Phenylephrine results in increased vasoconstriction], in Radial Artery (PMID 14666031, 14688690)
